A KEGG ortholog group

[Pathways]
- Maturity onset diabetes of the young (map04950)

[Functional classification]
- KEGG Orthology (KO) > Brite Hierarchies > Protein families: genetic information processing > Transcription factors
- KEGG Orthology (KO) > Brite Hierarchies > Protein families: signaling and cellular processes > Nuclear receptors
- Transcription factors > Eukaryotic type > Zinc finger > Cys4 hepatocyte nuclear factor 4-like
- Nuclear receptors > 2. Hepatocyte nuclear factor 4 like > 2A. Hepatocyte nuclear factor 4 receptor

This ortholog is hepatocyte nuclear factor 4-gamma.
KEGG ortholog K08037
Symbol: NR2A2, HNF4G

[Genes in model organisms]
- Homo sapiens (human): HNF4G
- Mus musculus (house mouse): Hnf4g
- Rattus norvegicus (rat): Hnf4g
- Danio rerio (zebrafish): hnf4g
